# Acceptor
KEGG compound C19645
Also called: Aglycon

Reactions
  UDP-glucuronate + Acceptor <=> UDP + Acceptor beta-D-glucuronoside (R09428, EC 2.4.1.17)

Comment
  Generic compound in reaction hierarchy
  Acceptor of glycoside
  Including alcohols, phenols, carboxylic acids, amines and thiols

Cross-references
  PubChem: 124490296
